Pathway figure: Pathway used for the synthesis of tyrosine phosphoramidite 5
Paper: 3′-Modified oligonucleotides by reverse DNA synthesis. Christopher D. Claeboe, et al. Nucleic Acids Res. 2003 Oct 1;31(19):5685-5691. PMC206447, F3
